# The Triggering Receptor Expressed on Myeloid Cells 2 (TREM2) Family (TC 8.A.218)

Transporter Classification Database family. Class 8: Accessory Factors Involved in Transport; subclass 8.A: Auxiliary transport proteins. 8 transport systems.

8.A.218.1.1  TREM2 of 230 aas and 2 TMSs, N- and C-terminal. It plays a role in frontotemporal dementia (FTD) that is a common cause of presenile dementia and is characterized by behavioural and/or language changes leading to progressive cognitive deficits (Lok and Kwok 2021). A rare heterozygous TREM2 coding variant identified in familial clustering of dementia affects an intrinsically disordered protein region and function of TREM2 (Karsak et al. 2020).
Example: TREM of Homo sapiens
Protein: TREM2 (Q9NZC2) - Triggering receptor expressed on myeloid cells 2 - Homo sapiens (Human) - 1 TMS - Secreted

8.A.218.1.2  TREM-A1 of 221 aas and 2 TMSs, N- and C-terminal.
Example: TREM-A2 of Gallus gallus (Chicken)
Protein: TREM2 (Q2YHU4) - Triggering receptor expressed on myeloid cells - Gallus gallus (Chicken) - 1 TMS

8.A.218.1.3  Fas apoptotic inhibitory molecule 3-like protein of 640 aas and 2 or 3 TMSs, with one or two TMSs at residues 160 - 200 and another at residues 570 - 590.
Example: TREM-like protein of Bos taurus
Protein: DAA21539.1 - TPA: Fas apoptotic inhibitory molecule 3-like - Bos taurus - 2 TMS

8.A.218.1.4  Uncharacterized protein of 270 aas and 2 TMSs at residues 90 - 110 and 230 - 250.
Example: UP of Ameiurus melas
Protein: KAF4075498.1 - hypothetical protein AMELA_G00235070 - Ameiurus melas - 2 TMS

8.A.218.1.5  Polymeric immunoglobulin receptor of 909 aas and 2 TMSs, one N-terminal and one near the C-terminus at residues 780 - 805. The central part (residues 150 - 330) of this protein may be distantly related to fibroblast growth factor receptor-like protein, FGFRL1 (TC# 8.A.23.1.6).
Example: IgG receptor of Myotis brandtii
Protein: EPQ19595.1 - Polymeric immunoglobulin receptor - Myotis brandtii - 1 TMS

8.A.218.1.6  Natural cytotoxicity triggering receptor 2 of 300 aas with two TMSs, one N-terminal and one near the C-terminus at residues 200 - 220.
Example: Receptor of Camelus bactrianus
Protein: QDP71071.1 - natural cytotoxicity triggering receptor 2 - Camelus bactrianus - 1 TMS

8.A.218.1.7  The polymeric immunoglobulin receptor, PIGR, of 764 aas and 2 TMSs, one N-terminal and one at residue 650, near the C-terminus, contains two repeats (residues 31 - 128 and 361 - 455). It mediates selective transcytosis of polymeric IgA and IgM across mucosal epithelial cells. It binds polymeric IgA and IgM at the basolateral surfaces of epithelial cells. The complex is then transported across the cell to be secreted at the apical surface. During this process, a cleavage occurs that separates the extracellular (known as the secretory component) from the transmembrane segment. Through its N-linked glycans, it ensures anchoring of secretory IgA (sIgA) molecules to mucus lining the epithelial surface to neutralize extracellular pathogens (Phalipon et al. 2002). On its own (free form) it may act as a non-specific microbial scavenger to prevent pathogen interactions with epithelial cells (Perrier et al. 2006). The regulatory functions of secretory immunoglobulins (i.e., sIgA) after transport across the membrane by pIgR in Bactrian camel (Camelus bactrianus) lungs (He et al. 2022).
Example: PIGR of Homo sapiens
Protein: PIGR (P01833) - Polymeric immunoglobulin receptor - Homo sapiens (Human) - 1 TMS - Secreted

8.A.218.1.8  Polymeric immunoglobulin receptor (pIgR) of 336 aas and two TMSs, one at the N-terminus of the protein and one at about residues 270 - 290, near the C-terminus. pIgR can bind and transport immunoglobulins (Igs), thus playing a role in mucosal immunity (Ji et al. 2023). The pIgR protein consists of a signal peptide, an extracellular domain, a transmembrane domain and an intracellular region, with the presence of two Ig-like domains (ILDs) in the extracellular domain.
Example: pIgR of Siniperca chuatsi, the mandarin fish
Protein: WGF83061.1 - polymeric immunoglobulin receptor - Siniperca chuatsi - 1 TMS